Candidate Homo sapiens genes, from OCR of the figure and alias matching: HK2, GAPDH, LDHA, G6PD, PKM, TKT, PHGDH, PGD, CD36, PSAT1, GOT2, FAS, ME1, SHMT2, RPE, SIAH2, OGDH, SLC1A5
Candidate Mus musculus genes, from OCR of the figure and alias matching: Hk2, Gapdh, Ldha, Pkm, Tkt, Phgdh, Pgd, fa, Cd36, Psat1, Got2, Fas, Me1, Shmt2, Rpe, Siah2, Ogdh, Slc1a5

Caption: Metabolic adaptation to oxidative stress and metabolic impairment. Several metabolic enzymes are vulnerable to elevated reactive oxygen species (ROS) levels, including glyceraldehyde-3-phosphate dehydrogenase (GAPDH), pyruvate kinase M2 isoform (PKM2), and mitochondrial trifunc-tional protein subunit β (TPβ). Metabolic adaptation during oxidative stress depends on the collaboration of several metabolic modulators that serve to promote metabolic reprograming through regulating the expression of metabolic enzymes. The transcriptions of a host of enzymes in the pentose phosphate pathway (PPP), the serine (Ser)-one carbon pathway, the glutathione pathway (GSH), and glutaminolysis are driven by nuclear factor erythroid 2-related factor 2 (NRF2), including hexokinase 2 (HK2), glucose-6-phosphate dehydrogenase (G6PD), phosphogluconate dehydrogenase (PGD), transaldolase (TALDO), transketolase (TKT), putrescine aminopropyltransferase (PAPT), methylenetetrahydrofolate dehydrogenase 2 (MTHFD2), phosphoglycerate dehydrogenase (PHGDH), phosphoserine phosphatase (PSDH), phosphoserine aminotransferase 1 (PSAT1), serine hydroxymethyltransferase 2 (SHMT2), glutamate-cysteine ligase (GCL), cystine/glutamate transporter (xCT), solute carrier family 1 member 5 (GLC1A5), and malic enzyme 1 (ME1), while several other enzymes involved in the de novo synthesis of fatty acids are transcriptionally inhibited by NRF2, such as acetyl-CoA carboxylase 1 (ACC1), ATP-citrate lyase (ACL), and fatty acid synthase (FAS). Hypoxia-inducible factor (HIF) members promote the expression of enzymes involved in anaerobic glycolysis, de novo synthesis of fatty acids, and glutaminolysis, including glucose transporters (GLUTs), GAPDH, PKM, siah E3 ubiquitin protein ligase 2 (SIAH2), pyruvate dehydrogenase kinase (PDK), lactate dehydrogenase A (LDHA), and glutaminase GLS; on the other hand, HIFs inhibit the expression of enzymes governing the degradation of fatty acids, such as acyl-CoA dehydrogenase long chain (LCAD) and acyl-CoA dehydrogenase medium chain (MCAD). Several enzymes involved in the PPP, degradation of fatty acids, and glutaminolysis, including GLUT, PGD, TALDO, ribulose-5-phosphate-3-epimerase (RPE), acetyl-CoA synthetase (ACSS), and glutamate dehydrogenase (GDH), are transcriptionally activated by forkhead box protein O (FOXO). Nuclear factor-κB (NF-κB) promotes the transcription of PKM and glutamic-oxaloacetic transaminase 2 (GOT2). In addition, the activity of TKT, PDK, and ACL is regulated by Serine/Threonine Kinase 1 (AKT). G-6P, glucose-6-phosphate; 6P-GL, glucono-1,5-lactone-6-phosphate; 6P-G, gluconate-6-phosphate; RL-5P, ribulose-5-phosphate; R-5P, ribose-5-phosphate; IMP, inosine 5’-monophosphate; F-6P, fructose-6-phosphate; GA-3P, glyceraldehyde-3-phosphate; 3P-P, 3-Phosphonooxypyruvate; Gly, glycine; Me-THF, methylenetetrahydrofolate; Cys, cysteine; Glu, glutamate; 1, 3BP-G, glycerate-1, 3-biphosphate; 3P-G, glycerate-3-phosphate; PEP, Phosphoenolpyruvate; MCTs, monocarboxylate transporters; PDH, pyruvate dehydrogenase; A-CoA, acetyl-CoA; OAA, oxaloacetate; α-KG, α-ketoglutarate; OGDH, oxoglutarate dehydrogenase; Gln, glutamine; FA, fatty acid; OXPHOS, oxidative phosphorylation; CD36, fatty acid translocase; M-CoA, malonyl-CoA; FABP, fatty acid binding protein.
Paper: Metabolic Adaptation-Mediated Cancer Survival and Progression in Oxidative Stress. Yongquan Tang, et al. Antioxidants (Basel). 2022 Jul;11(7):1324. PMC9311581, F3
Pathway figure: Metabolic Adaptation-Mediated Cancer Survival and Progression in Oxidative Stress
